Pathway figure: F igure  8.—
Paper: A Suppressor Screen in Chlamydomonas Identifies Novel Components of the Retinoblastoma Tumor Suppressor Pathway. Su-Chiung Fang, et al. Genetics. 2008 Mar;178(3):1295-1310. PMC2278067, F8

Caption: Models for SMT function and genetic interactions. (A) SMT functioning separately from E2F1/DP1 to regulate the cell cycle. (B) SMT modulating the activity of E2F1/DP1. (C) SMT as a downstream effector of E2F1/DP1. (D) Schematic of genetic interactions between different smts. Double arrows indicate a genetic interaction between indicated smts with thicker lines indicating stronger interactions.
